# (S)-acetoin:NAD+ oxidoreductase
KEGG reaction R09078

Equation:
Diacetyl + NADH + H+ <=> (S)-Acetoin + NAD+

Compounds:
  NAD+ (C00003, C21H28N7O14P2)
  NADH (C00004, C21H29N7O14P2)
  H+ (C00080, H)
  Diacetyl (C00741, C4H6O2)
  (S)-Acetoin (C01769, C4H8O2)

Substrate-product pairs:
  NAD+ / NADH (RC00001)
  Diacetyl / (S)-Acetoin (RC00205)

Pathways:
  Butanoate metabolism (map00650)
  Biosynthesis of secondary metabolites (map01110)

Enzymes:
  diacetyl reductase [(S)-acetoin forming] (EC 1.1.1.304)

Orthologs:
  meso-butanediol dehydrogenase / (S,S)-butanediol dehydrogenase / diacetyl reductase (butA, budC, K03366)
  meso-butanediol dehydrogenase / (S,S)-butanediol dehydrogenase / diacetyl reductase (budC, K18009)

Cross-references:
  RHEA: 27289
